Candidate Homo sapiens genes, from OCR of the figure and alias matching: TRIM25, TRAF3, TRAF6, TRIM27, TBK1, FADD, IRF3, IRF7

Caption: RLR-mediated pathways of type I interferon and inflammatory responses. The interaction of dsRNA as a viral genome or as a replication intermediate of RNA viruses with the helicase domain of RLRs (RIG-I or MDA5) induces association of the CARD domains of RIG-I/MDA5 and the adaptor protein IPS1 localized to the mitochondrial membrane. This receptor-adaptor interaction results in the activation of TBK1 and the subsequent phosphorylation of IRF3 and IRF7 on specific serine residues, resulting in their homodimerization. These dimers can translocate to the cell nucleus and activate the transcription of type I IFN genes. The expression of IRF3, IRF7, RIG-I and MDA5 is coordinately upregulated by type I IFN-mediated signaling acting as an amplification circuit. This pathway together with IPS1 is coupled to the NF-κB signaling pathway through the interaction of FADD (FAS-associated via death domain), RIP1, and TRAF6 resulting in the induction of inflammatory cytokine genes, such as IL-1β, IL-6 and TNFα. The TRIM proteins shown act as specific regulators of this pathway.
Paper: Collaboration of Toll-like and RIG-I-like receptors in human dendritic cells: tRIGgering antiviral innate immune responses. Attila Szabo, et al. Am J Clin Exp Immunol. 2013;2(3):195-207. PMC3808934, F1
Pathway figure: RLR-mediated pathways of type I interferon and inflammatory responses
